Curated chemical-gene interactions, Comparative Toxicogenomics Database
Organism: Hirundo rustica

The compound results in increased methylation of 5' UTR:
- CLOCK (PMID 27712846)

The compound results in increased methylation of exon:
- CLOCK (PMID 27712846)

Compound: Particulate Matter (MeSH D052638)
